POLR1E (polymerase (RNA) I polypeptide E, 53kDa)
Signalling relations curated in SPIKE. Organism: Homo sapiens.

Member of: RNA Polymerase I (complex)
Upstream: MYC activates (+) POLR1E by transcription regulation. MYC putative target genes [Zeller 2006, PMID 17093053]
Interacts with: POLR2E (Y2H) [PMID 17145710]; HNRNPA3 (IP) [PMID 17353931]; RADIL (IP) [PMID 17353931]; MYO1C (Y2H) [PMID 16514417, 17145710]; IGF2BP3 (Y2H) [PMID 17145710]; SUN2 (IP) [PMID 17353931]; EIF3H (Y2H) [PMID 17145710, 17353931]; NFKBIB (Y2H) [PMID 14743216, 17145710]; DDX6 (Y2H) [PMID 17145710, 17353931]; RB1CC1 (Y2H) [PMID 17145710]; HNRNPUL1 (Y2H) [PMID 17145710, 17353931]; POLR1B (Y2H) [PMID 17145710]; MYO1A [PMID 16514417]; QPCTL (Y2H) [PMID 17145710, 17353931]; MRM3 (Y2H) [PMID 17145710, 17353931]; CDC37 (Y2H) [PMID 17145710]; DDX20 (Y2H) [PMID 17145710, 17353931]; HNRNPAB (Y2H) [PMID 17145710, 17353931]; HDX (Y2H) [PMID 17145710, 17353931]; POLR1C (IP) [PMID 17353931]; RBCK1 (IP) [PMID 17353931]